Curated chemical-gene interactions, Comparative Toxicogenomics Database
Organism: Caenorhabditis elegans

Effects on cell and tissue processes:
- the compound affects glutathione metabolic process, in Body Regions (PMID 35782638)
- [the compound affects glutathione metabolic process] which results in increased abundance of Glutathione, in Body Regions (PMID 35782638)
- the compound affects glutathione transferase activity, in Body Regions (PMID 35782638)
- the compound results in decreased growth, in Body Regions (PMID 35782638)
- the compound affects multicellular organismal reproductive process, in Body Regions (PMID 35782638)
- the compound results in increased protein sulfhydration, in Body Regions (PMID 35782638)
- the compound affects reactive oxygen species metabolic process, in Body Regions (PMID 35782638)
- [the compound affects reactive oxygen species metabolic process] which results in increased abundance of Reactive Oxygen Species, in Body Regions (PMID 35782638)

Compound: Arsenates (MeSH D001149)
